Teicoplanin
organism not stated, Comparative Toxicogenomics Database, MeSH D017334

Effects on cell and tissue processes:
- Teicoplanin results in decreased cell chemotaxis (PMID 8875279)
